MNXR165111: reaction in the MetaNetX namespace

Reaction: UDP + H(+) + epidermin = UDP-alpha-D-glucose + 3-hydroxy-3-methylbutanenitrile
Mass and charge balanced.
Compounds:
- UDP (MNXM1102128; chebi:58223), C9H11N2O12P2, charge -3, SMILES O=C1C=CN([C@@H]2O[C@H](COP(=O)([O-])OP(=O)([O-])[O-])[C@@H](O)[C@H]2O)C(=O)N1
- H(+) (MNXM1; mnx:PROTON), H, charge 1, SMILES [H+]
- epidermin (MNXM819524; metacycM:CPD-22484), C11H19NO6, charge 0, SMILES CC(C)(CC#N)O[C@@H]1O[C@H](CO)[C@@H](O)[C@H](O)[C@H]1O
- UDP-alpha-D-glucose (MNXM1364019; chebi:58885), C15H22N2O17P2, charge -2, SMILES O=C1C=CN([C@@H]2O[C@H](COP(=O)([O-])OP(=O)([O-])O[C@H]3O[C@H](CO)[C@@H](O)[C@H](O)[C@H]3O)[C@@H](O)[C@H]2O)C(=O)N1
- 3-hydroxy-3-methylbutanenitrile (MNXM819518; metacycM:CPD-22478), C5H9NO, charge 0, SMILES CC(C)(O)CC#N
EC numbers: 2.4.1.M53

The same reaction in each source database:
- MetaCyc RXN-20864: UDP-alpha-D-glucose + 3-hydroxy-3-methylbutanenitrile => epidermin + UDP + H+
